Eugenol
Ovis aries, Comparative Toxicogenomics Database, MeSH D005054

Eugenol affects the activity of protein:
- LDLR (PMID 15663186)
